Niraparib tosylate (USAN)
KEGG drug D11895
Also called: Niraparib tosilate hydrate (JAN); Niraparib tosylate monohydrate; Zejula (TN)

Properties
Formula: C19H20N4O. C7H8O3S. H2O
Exact mass: 510.1937
Mol weight: 510.61

Efficacy
Antineoplastic, PARP inhibitor

Diseases
Ovarian cancer
Fallopian tube cancer
Primary peritoneal cancer
Ovarian cancer (BRCA mutated)
Fallopian tube cancer (BRCA mutated)
Primary peritoneal cancer (BRCA mutated)

Targets
PARP1
PARP2

Pathways of the targets
Base excision repair (hsa03410)
Apoptosis (hsa04210)
Necroptosis (hsa04217)

Class
Antineoplastic
DG02942  PARP inhibitor

Classification
Anatomical Therapeutic Chemical (ATC) classification > L ANTINEOPLASTIC AND IMMUNOMODULATING AGENTS > L01 ANTINEOPLASTIC AGENTS > L01X OTHER ANTINEOPLASTIC AGENTS > L01XK Poly (ADP-ribose) polymerase (PARP) inhibitors > L01XK02 Niraparib
USP drug classification > Antineoplastics > Molecular Target Inhibitors > Poly (ADP-ribose) Polymerase Inhibitors > Niraparib
Therapeutic category of drugs in Japan > 4  Agents affecting cellular function > 42  Antineoplastics > 429  Miscellaneous > 4291  Other Antitumors
Drug groups > Antineoplastic > DG02942  PARP inhibitor > DG03120  Niraparib
Drug classes > Antineoplastic > DG02942  PARP inhibitor
Target-based classification of drugs > Enzymes > Transferases (EC2) > Pentosyltransferases > PARP1
Target-based classification of drugs > Enzymes > Transferases (EC2) > Pentosyltransferases > PARP2
New drug approvals in the USA [br08319.html] > New molecular entities and new therapeutic biological products
New drug approvals in Europe [br08329.html] > European public assessment reports (EPAR) authorised medicine
New drug approvals in Japan [br08318.html] > Drugs with new active ingredients
New drug approvals in the USA, Europe and Japan [br08328.html] > Approval dates by FDA, EMA and PMDA
Pharmacogenomic biomarkers [br08341.html] > Somatic variations in targeted cancer therapies

Comment
Therapeutic category: 4291
ATC code: L01XK02
Chemical structure group: DG03120
Product (DG03120): D11895<JP/US>
Product (mixture): D12653<US>

Cross-references
CAS: 1613220-15-7
PubChem: 497620308
